Relations of Homo sapiens SV2C in Comparative Toxicogenomics Database, through Pathway Commons
Gene-to-gene relations here were derived automatically, often by joining two papers through a shared chemical. They need not mean that one gene acts on the other.

SV2C has its expression controlled by NOG [PMID 27188386].
SV2C has its state changed by SLC9A1 [PMID 21191669, 30016653]; SLC9A3 [PMID 21191669, 30016653]; SLC9B2 [PMID 18000046, 30016653].
SV2C is affected by 8-Br-cAMP [PMID 22079614]; Arsenic [PMID 25304211]; Resveratrol [PMID 23557933]; aflatoxin B1 [PMID 27153756, 30157460]; arsenite(3-) [PMID 23974009]; benzo[a]pyrene [PMID 27901495]; dorsomorphin [PMID 27188386]; doxorubicin [PMID 29803840]; mercury dibromide [PMID 26272509]; methylmercury chloride [PMID 23179753, 28001369]; nickel atom [PMID 25583101]; panobinostat [PMID 26272509, 27188386]; phenylmercury acetate [PMID 26272509, 27188386]; sodium arsenite [PMID 28589171, 34032870]; sodium chloride [PMID 30016653]; trichostatin A [PMID 26272509, 27188386]; valproic acid [PMID 23179753, 27188386]; vorinostat [PMID 26272509, 27188386].